enviPath rule Thiophene-2-carboxyl-CoA > 5-Oxo-4,5-dihydrothiophene-2-carboxyl-CoA: [#8-:9]-[#6:7](=[O:8])-[c:5]1[c:2][c:4]([H])[c:3]([H])[s:6]1>>[#8-:9]-[#6:7](=[O:8])-[#6:5]-1=[#6:2]-[#6:4]([H])([H])-[#6:3](=O)-[#16:6]-1

[#8-:9]-[#6:7](=[O:8])-[c:5]1[c:2][c:4]([H])[c:3]([H])[s:6]1
[#8-:9]-[#6:7](=[O:8])-[#6:5]-1=[#6:2]-[#6:4]([H])([H])-[#6:3](=O)-[#16:6]-1